tricetinidin
Rattus norvegicus, Comparative Toxicogenomics Database, MeSH C000629124

Tricetinidin results in increased expression of protein:
- Hmox1 (PMID 30266311)

Effects on cell and tissue processes:
- tricetinidin results in increased glutathione biosynthetic process, in Kidney, Epithelial Cells, Cell Line (PMID 30266311)
- tricetinidin inhibits the reaction [Antimycin A results in increased reactive oxygen species biosynthetic process], in Kidney, Epithelial Cells, Cell Line (PMID 30266311)
